Increase of anti-DNA antibody from autoreactive B cell leads to Exacerbation of systemic lupus erythematosus (SLE)
Key event relationship 2023, AOP-Wiki
Upstream event: Increase of anti-DNA antibody from autoreactive B cell
Downstream event: Exacerbation of systemic lupus erythematosus (SLE)

Part of:
- Binding to estrogen receptor (ER)-α in immune cells leading to exacerbation of systemic lupus erythematosus (SLE) (AOP 314)

Description:
The presence of many autoantibodies is a hallmark of SLE. In particular, autoantibodies directed to double-stranded DNA (dsDNA) are characteristic (Isenberg DA. 2007). SLE patients appear to produce significant amounts of the anti-dsDNA autoantibodies that cause the disease. Anti-dsDNA antibody exists even in healthy people, but in SLE patients, an increase in anti-dsDNA antibody has been observed and is also used for definitive diagnosis of SLE. Activation of autoantibody-producing B cells only serves to exacerbate that condition.

Biological plausibility:
SLE has been seen to flare up during pregnancy (Petri M. 1991). The aberrant T cell dysfunction in SLE is also associated with high levels of autoantibodies (Crispin JC. 2010).
Premenopausal women receiving low estrogen containing birth control pills did not have an increased flare rate compared to women receiving placebo suggesting that adding estrogen to an already high estrogen state had no effect on disease (Buyon JP. 1996).

Empirical evidence:
In a study to investigate a novel subpopulation of B-1 cells and its roles in murine lupus, anti-double-stranded DNA (anti-dsDNA) autoantibodies were preferentially secreted by a subpopulation of CD5+ B-1 cells that expressed programmed death ligand 2 (L2pB1 cells) (Xuemei Z. 2009). A substantial proportion of hybridoma clones generated from L2pB1 cells reacted to dsDNA. L2pB1 cells are potent antigen-presenting cells and a dramatic increase of circulating L2pB1 cells in lupus-prone BXSB mice correlates with elevated serum titers of anti-dsDNA antibodies (Xuemei Z. 2009).

Uncertainties and inconsistencies:
Stat6-deficient New Zealand Mixed (NZM) 2328 mice display a significant reduction in incidence of kidney disease, with a dramatic increase in survival, despite the presence of high levels of anti-dsDNA Abs same like the wild-type NZM 2328 animals (Chaim O. 2003). In NZM 2410 mice, STAT6 deficiency or anti-IL-4 Ab treatment decreases type 2 cytokine responses and ameliorates kidney disease, particularly glomerulosclerosis, despite the presence of high levels of IgG anti-dsDNA Abs same like the wild-type littermates or PBS-treated controls (Ram RS. 2003). Anti-dsDNA antibodies are not what we think they are, as they may be antibodies operational in quite different biological contexts, although they bind dsDNA by chance. This may not mean that these antibodies are not pathogenic but they do not inform how they are so (Ole PR. 2019). In other words, might be that the high levels of anti-dsDNA Abs does not always exacerbate SLE.

Known modulating factors:
The Th1/Th2 shift is one of the most important immunologic changes during the menstrual cycle and gestation. Immune activity shifts across the menstrual cycle, with higher follicular-phase Th1 cell activity and higher luteal-phase Th2 cell activity (Tierney KL. 2015). This is due to the progressive increase of estrogens, which reach peak level in the third trimester of pregnancy. At these high levels, estrogens suppress the Th1-mediated responses and stimulate Th2-mediated immunologic responses (Doria A. 2006). Incidence of flare in patients with SLE is increased during pregnancy and within the 3-months postpartum (Amanda E. 2018).

Response-response relationship:
The effects of estrogen receptor signaling on T cells also appear to be dose dependent (Cunningham M. 2011). When estrogen levels are low, T cell expansion shift toward a Th1 phenotype that produces IL-12, TNF-α, and IFN-γ. This response results in cellular immunity inducing inflammation and exacerbating cellular type autoimmune diseases (multiple sclerosis; MS, rheumatoid arthritis; RA, and experimental autoimmune encephalomyelitis; EAE, etc.) caused by Th1 rather than SLE. Treatment with low serum levels (60-100 pg/mL or 0.26-0.43 nM) of estradiol increased Th1 T-cell development in vitro by acting through an ERα mediated mechanism (Maret A. 2003). Treatment with low doses of estrogen (25 pg/ml or 0.1 nM) ameliorated autoimmune diseases caused by Th1, while high dose levels (>1000 pg/ml or 4.3 nM), which mimic pregnancy levels, prevented EAE onset and polarized T-cells to a Th2 phenotype in the EAE. (Bebo BF. 2001, Korn-Lubetzki I. 1984).

Time scale:
XXXX

Feedback loops:
XXXX

Taxonomic applicability:
XXXX

References:
- Isenberg, DA., Manson, JJ., Ehrenstein, MR. and Rahman, A. (2007). Fifty years of anti-ds DNA antibodies: are we approaching journey’s end? Rheumatology 46:1052-6.
- Petri, M. Howard, D. and Repke, J. (1991). Frequency of lupus flare in pregnancy. The Hopkins Lupus Pregnancy Center experience. Arthritis & Rheumatology. 34(12): 1538-1545.
- Crispin, JC. Liossis, SN. (2010). Pathogenesis of human systemic lupus erythematosus: recent advances. Trends in Molecular Medicine. 16: 47-57.
- Buyon JP. Oral contraceptives in women with systemic lupus erythematosus. Ann Med Interne (Paris) (1996) 147(4):259-264.
- Xuemei, Z., Stanley, L., et al. (2009). A Novel Subpopulation of B-1 Cells Is Enriched with Autoreactivity in Normal and Lupus-Prone Mice. Arthritis & Rheumatology 60 (12):3734-3743.
- Chaim O. Jacob, Song Zang, Lily Li, Voicu Ciobanu, Frank Quismorio, Akiei Mizutani, Minoru Satoh and Michael Koss (2003). Pivotal Role of Stat4 and Stat6 in the Pathogenesis of the Lupus-Like Disease in the New Zealand Mixed 2328 Mice. J Immunol. 171 (3): 1564-1571.
- Ram Raj Singh, Vijay Saxena, Song Zang, Lily Li, Fred D. Finkelman, David P. Witte and Chaim O. Jacob (2003). Differential Contribution of IL-4 and STAT6 vs STAT4 to the Development of Lupus Nephritis. J Immunol, 170 (9): 4818-4825
- Ole Petter Rekvig (2019), The dsDNA, Anti-dsDNA Antibody, and Lupus Nephritis: What We Agree on, What Must Be Done, and What the Best Strategy Forward Could Be, Front. Immunol. 10: 1-17.
- Cunningham, M., Gilkeson, G., 2011. Estrogen receptors in immunity and autoimmunity. Clinical Reviews in Allergy and Immunology 40, 66-73.
- Maret, A., Coudert, J. D., Garidou, L., Foucras, G., Gourdy, P., Krust, A., Dupont, S., Chambon, P., Druet, P., Bayard, F. and Guéry, J. C. (2003). Estradiol enhances primary antigen-specific CD4 T cell responses and Th1 development in vivo. Essential role of estrogen receptor α expression in hematopoietic cells. The European Journal of Immunology 33: 512-521.
- Bebo, B. F. Jr., Fyfe-Johnson, A., Adlard, K., Beam, A. G., Vandenbark, A. A.and Offner, H. Low-Dose Estrogen Therapy Ameliorates Experimental Autoimmune Encephalomyelitis in Two Different Inbred Mouse Strains. (2001). The Journal of Immunology. 166: 2080-2089.
- Korn-Lubetzki, I., Kahana, E., Cooper, G. and Abramsky, O. (1984). Activity of multiple sclerosis during pregnancy and puerperium. Annals of Neurology 16(2): 229-231.
- Maret, A., Coudert, J. D., Garidou, L., Foucras, G., Gourdy, P., Krust, A., Dupont, S., Chambon, P., Druet, P., Bayard, F. and Guéry, J. C. (2003). Estradiol enhances primary antigen-specific CD4 T cell responses and Th1 development in vivo. Essential role of estrogen receptor α expression in hematopoietic cells. The European Journal of Immunology 33: 512-521.
- Bebo, B. F. Jr., Fyfe-Johnson, A., Adlard, K., Beam, A. G., Vandenbark, A. A.and Offner, H. Low-Dose Estrogen Therapy Ameliorates Experimental Autoimmune Encephalomyelitis in Two Different Inbred Mouse Strains. (2001). The Journal of Immunology. 166: 2080-2089.
- Korn-Lubetzki, I., Kahana, E., Cooper, G. and Abramsky, O. (1984). Activity of multiple sclerosis during pregnancy and puerperium. Annals of Neurology 16(2): 229-231.
- Tierney, K. L., Julia, R. H. and Gregory, E. D. (2015). Sexual activity modulates shifts in Th1/Th2 cytokine profile across the menstrual cycle: An observational study. Fertility and Sterility 104 (6): 1513-1521.
- Amanda E, Anna Maria SR, Michelle P, et al. Effect of pregnancy on disease flares in patients with systemic lupus erythematosus. Ann Rheum Dis. 2018; 77(6): 855-860.